Nicotinic Receptors Containing the A7 Subunit: A Model for Rational Drug Design
Nicotinic Receptors Containing the α7 Subunit: A Model for Rational Drug Design. G. Sharma, et al. Curr Med Chem. ;15(28):2921-2932. PMC2766171, F1

Once absorbed in the bloodstream nicotine is degraded, in the liver, by a variety of enzymatic pathway to give rise to identifiable and measurable reaction products. Abbreviations: CYP2A6 - cytochrome P450 2A6; AOX – Aldehyde oxidase; UGT1 – UDP-glucuronosyltransferase; t’-3’-HC – 3’-hydroxy cotinine.
